Pathway figure: Model of the hypoxia-inducible factor (HIF)-1 and nuclear factor (NF)KB activation mechanisms in response to intermittent hypoxia (IH)
Paper: Proliferative Pathways of Vascular Smooth Muscle Cells in Response to Intermittent Hypoxia. Yoji Kyotani, et al. Int J Mol Sci. 2019 Jun;20(11):2706. PMC6600262, F2
Automatic matches of the figure's words to Homo sapiens gene names (unchecked): NFKB1, HIF1A, IKBKB

Caption: Model of the hypoxia-inducible factor (HIF)-1 and nuclear factor (NF)-κB activation mechanisms in response to intermittent hypoxia (IH). IH-induced hypoxic condition decreases PHD activity. As a result, NF-κB is induced to activate via the activation of I-κB kinase-β (IKKβ), which activates both the NF-κB mediated inflammation pathway and the NF-κB mediated up-regulation of HIF-1. Activation of NF-κB and HIF-1 induces inflammation and adaptation to IH, resulting in angiogenesis via the proliferation and migration of VSMC. PHD: prolyl hydroxylases.
